MNXR182850: 5-deoxyribose-1-phosphate isomerase

Reaction: 5-deoxy-D-ribulose 1-phosphate = 5-deoxy-alpha-D-ribose 1-phosphate
Not balanced or not checked.
Compounds:
- 5-deoxy-D-ribulose 1-phosphate (MNXM1100295; seedM:cpd30797)
- 5-deoxy-alpha-D-ribose 1-phosphate (MNXM5554; chebi:58749), C5H9O7P, charge -2, SMILES C[C@H]1O[C@H](OP(=O)([O-])[O-])[C@H](O)[C@@H]1O

The same reaction in each source database:
- ModelSEED rxn39251 (5-deoxyribose-1-phosphate isomerase; 5-drp-i): 2 H+ + 5-Deoxyribose-1-phosphate = 5-deoxy-D-ribulose 1-phosphate
